A KEGG ortholog group

Reactions catalysed:
- Phenolic phosphate + CO2 + H2O <=> 4-Hydroxybenzoate + Orthophosphate (R05603)

Pathways:
- Aminobenzoate degradation (map00627)
- Microbial metabolism in diverse environments (map01120)

Functional classification:
- Enzymes > 4. Lyases > 4.1  Carbon-carbon lyases > 4.1.1  Carboxy-lyases > 4.1.1.123  phenyl-phosphate phosphatase/carboxylase

Name of this ortholog: phenyl-phosphate phosphatase/carboxylase subunit beta
KEGG ortholog K25933
Symbol: ppcB
EC: 4.1.1.123

Cross-references:
- COG: COG00043

References:
- Schuhle K and Fuchs G. Phenylphosphate carboxylase: a new C-C lyase involved in anaerobic phenol metabolism in Thauera aromatica. J Bacteriol 186:4556-67 (2004) doi:10.1128/JB.186.14.4556-4567.2004
